Organism: Rattus norvegicus
Source: CORUM 5.0

Subunits:
- Egfr
- Grb2

Complex: Grb2-Egfr complex, EGF stimulated